TOR1AIP2
Organism: Homo sapiens
Identifier: Q9H496
Protein name: Torsin-1A-interacting protein 2, isoform IFRG15

Regulation collected from pathway and interaction resources:
1. ATR (Serine/threonine-protein kinase ATR) acts on TOR1AIP2 [SPIKE; PMID 18077418]
2. NANOG (Homeobox protein NANOG) represses transcription of TOR1AIP2 [ExTRI, NTNU.Curated; PMID 22871540]
3. POU5F1 (POU domain, class 5, transcription factor 1) induces transcription of TOR1AIP2 [NTNU.Curated; PMID 22871540]
4. Binding partners, no direction known: TOR1A [HINT, HPRD, IntAct, SPIKE; PMID 15767459, 23569223, 25352667, 27490483, 33961781, 17145710]

Intercellular roles and location: intracellular, transmembrane, transmembrane predicted